Relations of Homo sapiens AQP7P4 in Comparative Toxicogenomics Database, through Pathway Commons

AQP7P4 is affected by O-methyleugenol [PMID 32234424]; aflatoxin B1 [PMID 32234424]; benzo[a]pyrene [PMID 32234424].